De novo ceramide synthesis pathway and its hormonal regulators in adipose tissue
Ceramides in Adipose Tissue. Ying Li, et al. Front Endocrinol (Lausanne). 2020;11:407. PMC7316884, F1

De novo ceramide synthesis pathway and its hormonal regulators in adipose tissue. Schematic of the de novo ceramide synthesis pathway and regulators of ceramide synthesis discussed in the text. Black arrow indicates the key steps in de novo ceramide synthesis; solid green arrow indicates the factors that stimulate ceramide synthesis; dashed green arrow indicate the putative uptake and red arrows and lines indicate factors that reduce or metabolize ceramide. AdipoR, Adiponectin receptor; ASAH1, Acid ceramidase 1; β-AR, β-adrenergic receptor; CERS1-6, Ceramide synthase 1-6; DES1-2, Dihydroceramide desaturase 1-2; KDSR, 3-ketodihydrosphingosine reductase; LPS, Lipopolysaccharide; SPT, Serine palmitoyltransferase; TLR4, Toll-like receptor-4; TNFR, Tumor necrosis factor receptor. This figure was drawn using the Servier Art.

Automatic matches of the figure's words to Homo sapiens gene names (unchecked): KDSR, TNF, CERS6, CERS2, CERS3, CERS1, CERS4, CERS5, TLR4
